# cellulose degradation locus of Ruminiclostridium cellulolyticum (PUL0040)

Experimentally studied polysaccharide utilization locus (dbCAN-PUL).
Substrate: cellulose
Direction: degradation
Organism: Ruminiclostridium cellulolyticum
Genome: AF316823, 1-11489 
Loci: cipC-cel48F-cel8C-cel9G-cel9E-orfX-cel9H-cel9J-man5K-cel9M 
Evidence: Northern Blot, enzyme activity assay
PMID: 12896991+1398087+11844767 
CAZyme families: GH5_1,GH5_17,GH9,GH9|CBM3,PL11
Paper: A rhamnogalacturonan lyase in the Clostridium cellulolyticum cellulosome. 12896991, J Bacteriol. 2003 Aug;185(16):4727-33. doi: 10.1128/JB.185.16.4727-4733.2003.

Clostridium cellulolyticum secretes large multienzymatic complexes with plant cell wall-degrading activities named cellulosomes. Most of the genes encoding cellulosomal components are located in a large gene cluster: cipC-cel48F-cel8C-cel9G-cel9E-orfX-cel9H-cel9J-man5K-cel9M. Downstream of the cel9M gene, a new open reading frame was discovered and named rgl11Y. Amino acid sequence analysis indicates that this gene encodes a multidomain pectinase, Rgl11Y, containing an N-terminal signal sequence, a catalytic domain belonging to family 11 of the polysaccharide lyases, and a C-terminal dockerin domain. The present report describes the biochemical characterization of a recombinant form of Rgl11Y. Rgl11Y cleaves the alpha-L-Rhap-(1-->4)-alpha-D-GalpA glycosidic bond in the backbone of rhamnogalacturonan I (RGI) via a beta-elimination mechanism. Its specific activity on potato pectic galactan and rhamnogalacturonan was found to be 28 and 3.6 IU/mg, respectively, indicating that Rgl11Y requires galactan decoration of the RGI backbone. The optimal pH of Rgl11Y is 8.5 and calcium is required for its activity. Rgl11Y was shown to be incorporated in the C. cellulolyticum cellulosome through a typical cohesin-dockerin interaction. Rgl11Y from C. cellulolyticum is the first cellulosomal rhamnogalacturonase characterized.

Genes in order:

AAG45157.1, 1-2214 (+): CAZyme, GH9
AAG45158.1, 2402-4663 (+): CAZyme, GH9 + CBM3
AAG45159.1, 4701-5975 (+): CAZyme, GH5_17
AAG45160.1, 6065-7645 (+): CAZyme, GH9
AAG45161.1, 7812-9845 (+): CAZyme, PL11
AAG45162.1, 9885-11489 (+): CAZyme, GH5_1